MNXR146917: reaction in the MetaNetX namespace

Reaction: diphosphate (MNXM11) + AMP (MNXM728294) + an acyl-CoA (MNXM729253) = ATP (MNXM3) + CoA (MNXM727276) + a fatty acid (MNXM739618)
Not balanced or not checked.
Compounds:
- diphosphate (MNXM11; chebi:33019), HO7P2, charge -3, SMILES [H]OP(=O)([O-])OP(=O)([O-])[O-]
- AMP (MNXM728294; chebi:456215), C10H12N5O7P, charge -2, SMILES NC1=NC=NC2=C1N=CN2[C@@H]1O[C@H](COP(=O)([O-])[O-])[C@@H](O)[C@H]1O
- an acyl-CoA (MNXM729253; metacycM:ACYL-COA), C22H31N7O17P3S*, charge -4, SMILES [*]C(=O)SCCNC(=O)CCNC(=O)[C@H](O)C(C)(C)COP(=O)([O-])OP(=O)([O-])OC[C@H]1O[C@@H](N2C=NC3=C2N=CN=C3N)[C@H](O)[C@@H]1OP(=O)([O-])[O-]
- ATP (MNXM3; chebi:30616), C10H12N5O13P3, charge -4, SMILES NC1=NC=NC2=C1N=CN2[C@@H]1O[C@H](COP(=O)([O-])OP(=O)([O-])OP(=O)([O-])[O-])[C@@H](O)[C@H]1O
- CoA (MNXM727276; chebi:57287), C21H32N7O16P3S, charge -4, SMILES CC(C)(COP(=O)([O-])OP(=O)([O-])OC[C@H]1O[C@@H](N2C=NC3=C2N=CN=C3N)[C@H](O)[C@@H]1OP(=O)([O-])[O-])[C@@H](O)C(=O)NCCC(=O)NCCS
- a fatty acid (MNXM739618; metacycM:Fatty-Acids), CO2*, charge -1, SMILES [*]C(=O)[O-]
EC numbers: 6.2.1

The same reaction in each source database:
- MetaCyc BUTYRATE--COA-LIGASE-RXN: a fatty acid + coenzyme A + ATP => an acyl-CoA + AMP + diphosphate
